Left side:
- an N-(36-hydroxyhexatriacontadienoyl)-sphing-4-enine [N-(ω-hydroxyhexatriacontadienoyl)sphingosine]: CHEBI:157649; formula C54H103NO4, charge 0; SMILES CCCCCCCCCCCCC/C=C/[C@@H](O)[C@H](CO)NC(=O)[1*]CO
- a (9Z,12Z)-octadecadienoyl-containing triacyl-sn-glycerol [linoleoyl containing 1,2,3-triacyl-sn-glycerol]: CHEBI:144774; formula C23H36O6R2, charge 0; SMILES [1*]C(=O)OC[C@H](COC([3*])=O)OC([2*])=O
Right side:
- an N-(36-(9Z,12Z-octadecadienoyloxy)-hexatriacontadienoyl)-sphing-4-enine [N-(ω-linoleoyloxy-hexatriacontadienoyl)sphingosine]: CHEBI:157660; formula C72H133NO5, charge 0; SMILES CCCCC/C=C\C/C=C\CCCCCCCC(=O)OC[1*]C(=O)N[C@@H](CO)[C@H](O)/C=C/CCCCCCCCCCCC
- a diacylglycerol [diglyceride]: CHEBI:18035; formula C5H6O5R2, charge 0; SMILES *OCC(CO*)O*
Reaction SMILES (left to right): CCCCCCCCCCCCC/C=C/[C@@H](O)[C@H](CO)NC(=O)[1*]CO.[1*]C(=O)OC[C@]([H])(COC([3*])=O)OC([2*])=O>>CCCCC/C=C\C/C=C\CCCCCCCC(=O)OC[1*]C(=O)N[C@@H](CO)[C@H](O)/C=C/CCCCCCCCCCCC.*OCC(CO*)O*
Status: approved, chemically balanced.

Enzymes curated in Swiss-Prot (2 proteins, 2 organisms):
- Homo sapiens (Human): PNPLA1, Omega-hydroxyceramide transacylase (Q8N8W4; physiological direction left-to-right; by similarity)
- Mus musculus (Mouse): Pnpla1, Omega-hydroxyceramide transacylase (Q3V1D5; physiological direction left-to-right; curator inference; PMID:28248300)

Literature: PMID:28248300

These participants make up RHEA:65684: an N-(36-hydroxyhexatriacontadienoyl)-sphing-4-enine + a (9Z,12Z)-octadecadienoyl-containing triacyl-sn-glycerol = an N-(36-(9Z,12Z-octadecadienoyloxy)-hexatriacontadienoyl)-sphing-4-enine + a diacylglycerol
Gene Ontology function: GO:0106341 omega-hydroxyceramide transacylase activity
Specific form of: an N-(omega-hydroxy-ultra-long chain fatty acyl)-sphing-4-enine + a (9Z,12Z)-octadecadienoyl-containing triacyl-sn-glycerol = an N-(omega-(9Z,12Z-octadecadienoyloxy)-ultra-long chain fatty acyl)-sphing-4-enine + a diacylglycerol (RHEA:65692)
